A compound

Properties:
- Formula: C7H13NO5
- Exact mass: 191.0794
- Mol weight: 191.18

Reactions:
- L-Aspartate 4-semialdehyde + 6-Deoxy-5-ketofructose 1-phosphate <=> this compound + Hydroxypyruvaldehyde phosphate (R08568, EC 2.2.1.10)
- this compound + H2O + NAD+ <=> 3-Dehydroquinate + Ammonia + NADH + H+ (R08569, EC 1.4.1.24)

Pathways:
- Phenylalanine, tyrosine and tryptophan biosynthesis (map00400)
- Metabolic pathways (map01100)
- Biosynthesis of secondary metabolites (map01110)

Classification:
- Lipids > FA  Fatty acyls > FA01 Fatty Acids and Conjugates > FA0105 Hydroxy fatty acids

This compound is 2-Amino-3,7-dideoxy-D-threo-hept-6-ulosonic acid.
KEGG compound C16850

Cross-references:
- PubChem: 96023374
- ChEBI: 51282
- LIPIDMAPS: LMFA01050473
- J-GLOBAL: J2.805.603F
